Curated chemical-gene interactions, Comparative Toxicogenomics Database
Organism: Oryctolagus cuniculus

Effects on cell and tissue processes:
- 2-(4-morpholinyl)-8-phenyl-4H-1-benzopyran-4-one inhibits the reaction [the compound results in increased autophagy], in Trachea, Myocytes, Smooth Muscle (PMID 19386688)
- 3-methyladenine inhibits the reaction [the compound results in increased autophagy], in Trachea, Myocytes, Smooth Muscle (PMID 19386688)
- the compound results in increased autophagy, in Trachea, Myocytes, Smooth Muscle (PMID 19386688)
- 2-(4-morpholinyl)-8-phenyl-4H-1-benzopyran-4-one inhibits the reaction [the compound results in decreased cell population proliferation], in Trachea, Myocytes, Smooth Muscle (PMID 19386688)
- 3-methyladenine inhibits the reaction [the compound results in decreased cell population proliferation], in Trachea, Myocytes, Smooth Muscle (PMID 19386688)
- the compound results in decreased cell population proliferation, in Trachea, Myocytes, Smooth Muscle (PMID 19386688)

Compound: Azithromycin (MeSH D017963)
